Reaction: 5-Fluorouracil (MNXM1368743) + NADPH (MNXM738702) = NADP(+) (MNXM5) + 5,6-Dihydro-5-fluorouracil (MNXM6119)
Not balanced or not checked.
Compounds:
- 5-Fluorouracil (MNXM1368743; biggM:5flura)
- NADPH (MNXM738702; chebi:57783), C21H26N7O17P3, charge -4, SMILES NC(=O)C1=CN([C@@H]2O[C@H](COP(=O)([O-])OP(=O)([O-])OC[C@H]3O[C@@H](N4C=NC5=C4N=CN=C5N)[C@H](OP(=O)([O-])[O-])[C@@H]3O)[C@@H](O)[C@H]2O)C=CC1
- NADP(+) (MNXM5; chebi:58349), C21H25N7O17P3, charge -3, SMILES NC(=O)C1=CC=C[N+]([C@@H]2O[C@H](COP(=O)([O-])OP(=O)([O-])OC[C@H]3O[C@@H](N4C=NC5=C4N=CN=C5N)[C@H](OP(=O)([O-])[O-])[C@@H]3O)[C@@H](O)[C@H]2O)=C1
- 5,6-Dihydro-5-fluorouracil (MNXM6119; chebi:80624), C4H5FN2O2, charge 0, SMILES O=C1NCC(F)C(=O)N1

The same reaction in each source database:
- BiGG: Nicotinamide adenine dinucleotide phosphate + 5,6-Dihydro-5-fluorouracil = Nicotinamide adenine dinucleotide phosphate - reduced + 5-Fluorouracil

Names: 5-fluorouracil:NADP oxidoreductase; dihydropyrimidine dehydrogenase (NADP(+))
EC numbers: 1.3.1.2 (dihydropyrimidine dehydrogenase (NADP(+)))
Source identifiers: BiGG 5FLURAOR
MetaNetX MNXR198859
